Ligand: kainate
Type: natural product

Targets:
- GluK1 [GRIK1] (agonist, full agonist, non-selective; pKi 6.8; human; PMID 9849663)
- GluK2 [Grik2] (agonist; pKi 7.8-8.4; rat; PMID 8996224, 8809152)
- GluK2 [GRIK2] (agonist, full agonist, non-selective; pKi 7.3-7.5; human; PMID 8809152, 9849663)
- GluK3 [Grik3] (agonist, full agonist, non-selective; pKi 7.5; rat; low potency; PMID 18578478)
- GluK4 [GRIK4] (agonist, full agonist, non-selective; human)
- GluK5 [GRIK5] (agonist, full agonist, non-selective; human)